enviPath rule aromatic Hydroxylamine > aromatic Amine: [H][#8]-[#7:1]([H])-[c:9]1[c:8][c:7][c:12][c:11][c:10]1>>[H][#7:1]([H])-[c:9]1[c:8][c:7][c:12][c:11][c:10]1

[H][#8]-[#7:1]([H])-[c:9]1[c:8][c:7][c:12][c:11][c:10]1
[H][#7:1]([H])-[c:9]1[c:8][c:7][c:12][c:11][c:10]1